One subsystem of iACB23LX: Novel high-quality model of A. baumannii ATCC 17978 (BioModels MODEL2309120001), a genome-scale metabolic model of Acinetobacter baumannii ATCC 17978: 213 reactions and 265 genes (part 2 of 2).

reaction | equation | compartment | EC | gene rule | PMID
N-acetyl-L,L-diaminopimelate deacetylase | H2O + N6-Acetyl-LL-2,6-diaminoheptanedioate ⇌ LL-2,6-Diaminoheptanedioate + Acetate | cytosol | 3.5.1.47 | YP_001085608.1 | -
Diaminopimelate epimerase | LL-2,6-Diaminoheptanedioate ⇌ Meso-2,6-Diaminoheptanedioate | cytosol | 5.1.1.7 | YP_001085650.1 | -
Diaminopimelate decarboxylase | Meso-2,6-Diaminoheptanedioate + H+ → CO2 + L-Lysine | cytosol | 4.1.1.20 | YP_001083087.1 or YP_001085651.1 | -
Lysine decarboxylase | H+ + L-Lysine → 1,5-Diaminopentane + CO2 | cytosol | 4.1.1.18 | YP_001083272.1 | -
diamine oxidase | 1,5-Diaminopentane + H2O + O2 → 5-Aminopentanal + Ammonia + Hydrogen peroxide + 2 H+ | cytosol | - | YP_001084883.1 | -
L-lysine,NADPH:oxygen oxidoreductase (6-hydroxylating) | L-Lysine + O2 + Nicotinamide adenine dinucleotide phosphate - reduced → N6-Hydroxy-L-lysine + Nicotinamide adenine dinucleotide phosphate + H2O | cytosol | - | YP_001085405.1 or YP_001085591.1 or YP_001084677.1 | -
L-serine deaminase | L-Serine → Ammonium + Pyruvate | cytosol | 4.3.1.15, 4.3.1.17, 4.3.1.19 | YP_001084364.1 or YP_001084945.1 or YP_001085415.1 or YP_001085805.1 | -
Acetylornithine deacetylase | N2-Acetyl-L-ornithine + H2O → Acetate + Ornithine | cytosol | 3.5.1.14, 3.5.1.16 | YP_001085608.1 | -
Ornithine carbamoyltransferase | Carbamoyl phosphate + Ornithine ⇌ L-Citrulline + H+ + Phosphate | cytosol | 2.1.3.3 | YP_001085009.2 | -
Argininosuccinate synthase | L-Aspartate + ATP + L-Citrulline → AMP + N(omega)-(L-Arginino)succinate + H+ + Diphosphate | cytosol | 6.3.4.5 | YP_001084102.1 | -
Argininosuccinate lyase | N(omega)-(L-Arginino)succinate ⇌ L-Arginine + Fumarate | cytosol | 4.3.2.1 | YP_001083336.1 | -
Adenylosuccinate lyase | (S)-2-[5-Amino-1-(5-phospho-D-ribosyl)imidazole-4-carboxamido]succinate ⇌ 5-Amino-1-(5-Phospho-D-ribosyl)imidazole-4-carboxamide + Fumarate | cytosol | 4.3.2.2 | YP_001085461.1 | -
Ornithine Decarboxylase | H+ + Ornithine → CO2 + Putrescine | cytosol | 4.1.1.17 | YP_001085590.1 | -
Acyl Carrier Protein Synthase | Coenzyme A + H2O → 2 H+ + Pantetheine 4'-phosphate + Adenosine 3',5'-bisphosphate | cytosol | 3.6.1.- | YP_001083743.1 | -
Adenylate kinase | AMP + ATP ⇌ 2 ADP | cytosol | 2.7.4.3 | YP_001084057.1 | -
Phosphoribosylaminoimidazole carboxylase | 5-amino-1-(5-phospho-D-ribosyl)imidazole + CO2 ⇌ 5-amino-1-(5-phospho-D-ribosyl)imidazole-4-carboxylate + 2 H+ | cytosol | 4.1.1.21 | YP_001085473.1 | -
Phosphoribosylaminoimidazolesuccinocarboxamide synthase | 5-amino-1-(5-phospho-D-ribosyl)imidazole-4-carboxylate + L-Aspartate + ATP → (S)-2-[5-Amino-1-(5-phospho-D-ribosyl)imidazole-4-carboxamido]succinate + ADP + 2 H+ + Phosphate | cytosol | 6.3.2.6 | YP_001086416.1 | -
Alcohol dehydrogenase (ethanol) | Ethanol + Nicotinamide adenine dinucleotide ⇌ Acetaldehyde + H+ + Nicotinamide adenine dinucleotide - reduced | cytosol | 1.1.1.1, 1.1.1.71 | YP_001083493.1 or YP_001085082.1 or YP_001085127.1 or YP_001085717.1 | -
Alcohol dehydrogenase (ethanol, NADP) | Ethanol + Nicotinamide adenine dinucleotide phosphate ⇌ Acetaldehyde + H+ + Nicotinamide adenine dinucleotide phosphate - reduced | cytosol | 1.1.1.1, 1.1.1.184, 1.1.1.2, 1.1.1.21, 1.1.1.71 | YP_001084817.1 | -
Aldehyde dehydrogenase (acetaldehyde, NAD) | Acetaldehyde + H2O + Nicotinamide adenine dinucleotide → Acetate + 2 H+ + Nicotinamide adenine dinucleotide - reduced | cytosol | 1.2.1.3, 1.2.1.5 | YP_001083991.1 or YP_001085131.1 or YP_001085472.1 | -
Aldehyde dehydrogenase (acetaldehyde, NADP) | Acetaldehyde + H2O + Nicotinamide adenine dinucleotide phosphate → Acetate + 2 H+ + Nicotinamide adenine dinucleotide phosphate - reduced | cytosol | 1.2.1.-, 1.2.1.4, 1.2.1.5 | YP_001083991.1 or YP_001084417.1 or YP_001085131.1 or YP_001085472.1 | -
L-Arogenate hydro-lyase | L-Arogenate + H+ → CO2 + H2O + L-Phenylalanine | cytosol | 4.2.1.51, 4.2.1.91 | YP_001085302.1 | -
L-asparaginase | L-Asparagine + H2O ⇌ L-Aspartate + Ammonium | cytosol | 3.5.1.1, 3.5.1.38, 3.5.5.4 | YP_001083481.1 or YP_001084496.1 | -
Aspartate 1-decarboxylase | L-Aspartate + H+ → Beta-Alanine + CO2 | cytosol | 4.1.1.11, 4.1.1.15 | YP_001083865.1 | -
Aspartate kinase | L-Aspartate + ATP ⇌ 4-Phospho-L-aspartate + ADP | cytosol | 2.7.2.4 | YP_001084174.1 | -
Aspartate-semialdehyde dehydrogenase | L-Aspartate 4-semialdehyde + Nicotinamide adenine dinucleotide phosphate + Phosphate ⇌ 4-Phospho-L-aspartate + H+ + Nicotinamide adenine dinucleotide phosphate - reduced | cytosol | 1.2.1.11 | YP_001083484.1 | -
Catalase | 2 Hydrogen peroxide → 2 H2O + O2 | cytosol | 1.11.1.21, 1.11.1.6 | YP_001086373.1 | -
Coniferyl aldehyde dehydrogenase | Coniferyl aldehyde + H2O + Nicotinamide adenine dinucleotide → Ferulate + 2 H+ + Nicotinamide adenine dinucleotide - reduced | cytosol | 1.2.1.68 | YP_001084127.1 | -
Cystathionine b-lyase | L-Cystathionine + H2O → L-Homocysteine + Ammonium + Pyruvate | cytosol | 4.4.1.8 | YP_001086082.1 | -
Methionine synthase | 5-Methyltetrahydrofolate + L-Homocysteine → L-Methionine + 5,6,7,8-Tetrahydrofolate | cytosol | 2.1.1.13 | YP_001084005.1 | -
5 methyltetrahydropteroyltriglutamate homocysteine S methyltransferase | L-Homocysteine + 5 Methyltetrahydropteroyltri L glutamate C25H36N8O12 → Tetrahydropteroyltri L glutamate C24H34N8O12 + L-Methionine | cytosol | 2.1.1.14 | YP_001083779.1 | -
Dihydroxy-acid dehydratase (2,3-dihydroxy-3-methylbutanoate) | (R)-2,3-Dihydroxy-3-methylbutanoate → 3-Methyl-2-oxobutanoate + H2O | cytosol | 4.2.1.9 | YP_001084824.2 or YP_001084868.1 or YP_001086446.1 | -
Dihydroxy-acid dehydratase (2,3-dihydroxy-3-methylpentanoate) | (R)-2,3-Dihydroxy-3-methylpentanoate → (S)-3-Methyl-2-oxopentanoate + H2O | cytosol | 4.2.1.9 | YP_001084824.2 or YP_001084868.1 or YP_001086446.1 | -
Dihydrodipicolinate reductase (NADH) reversible | 2,3-Dihydrodipicolinate + H+ + Nicotinamide adenine dinucleotide - reduced → Nicotinamide adenine dinucleotide + 2,3,4,5-Tetrahydrodipicolinate | cytosol | 1.3.1.26 | YP_001086433.1 | -
Dihydrodipicolinate reductase (NADPH) | 2,3-Dihydrodipicolinate + H+ + Nicotinamide adenine dinucleotide phosphate - reduced → Nicotinamide adenine dinucleotide phosphate + 2,3,4,5-Tetrahydrodipicolinate | cytosol | 1.3.1.26 | YP_001086433.1 | -
1-hydroxy-2-methyl-2-(E)-butenyl 4-diphosphate reductase (dmpp) | 1-hydroxy-2-methyl-2-(E)-butenyl 4-diphosphate + Nicotinamide adenine dinucleotide - reduced → 2 H+ + Dimethylallyl diphosphate + H2O + Nicotinamide adenine dinucleotide | cytosol | 1.17.1.2 | YP_001084601.1 | -
Dimethylallyltranstransferase | Dimethylallyl diphosphate + Isopentenyl diphosphate → Geranyl diphosphate + Diphosphate | cytosol | 2.5.1.1 | YP_001085775.1 | -
Geranyltranstransferase | Geranyl diphosphate + Isopentenyl diphosphate → Farnesyl diphosphate + Diphosphate | cytosol | 2.5.1.10 | YP_001085775.1 | -
Octaprenyl pyrophosphate synthase | Farnesyl diphosphate + 5 Isopentenyl diphosphate + H+ → All-trans-Octaprenyl diphosphate + 5 Diphosphate | cytosol | 2.5.1.90 | YP_001085747.1 | -
(2E,6E)-farnesyl-diphosphate:isopentenyl-diphosphate cistransferase (adding 8 isopentenyl units) | Farnesyl diphosphate + 8 Isopentenyl diphosphate + 3 H+ → Undecaprenyl diphosphate + 8 Diphosphate | cytosol | - | YP_001085002.1 | -
2 Methylprop 2 enoyl CoA  2 Methylbut 2 enoyl CoA | Trans-2-Methylbut-2-enoyl-CoA + H2O → (S)-3-Hydroxy-2-methylbutyryl-CoA | cytosol | 4.2.1.17 | YP_001083195.1 or YP_001083196.1 or YP_001083628.1 or YP_001083975.1 or YP_001084143.1 or YP_001084371.1 or YP_001084372.1 or YP_001084404.1 or YP_001084597.1 or YP_001085567.1 or YP_001086009.1 | -
3 hydroxyacyl CoA dehydrogenase  2 Methylacetoacetyl CoA | (S)-3-Hydroxy-2-methylbutyryl-CoA + Nicotinamide adenine dinucleotide ⇌ 2-Methyl-3-acetoacetyl-CoA + H+ + Nicotinamide adenine dinucleotide - reduced | cytosol | 1.1.1.178, 1.1.1.35 | YP_001083579.1 or YP_001084291.1 or YP_001085179.1 | -
2-Methylacetyl-CoA thiolase | 2-Methyl-3-acetoacetyl-CoA + Coenzyme A → Acetyl-CoA + Propanoyl-CoA | cytosol | 2.3.1.16, 2.3.1.9 | YP_001083375.1 | -
Propionyl-CoA carboxylase | ATP + Bicarbonate + Propanoyl-CoA → ADP + H+ + (S)-Methylmalonyl-CoA + Phosphate | cytosol | 6.4.1.3 | YP_001086011.1 | -
FMN adenylyltransferase | ATP + FMN C17H19N4O9P + H+ → Flavin adenine dinucleotide oxidized + Diphosphate | cytosol | 2.7.7.2 | - | -
FMN reductase | FMN C17H19N4O9P + Nicotinamide adenine dinucleotide - reduced → H+ + Reduced FMN + Nicotinamide adenine dinucleotide | cytosol | 1.5.1.-, 1.5.1.36, 1.5.1.39, 1.5.1.41, 1.5.1.42 | YP_001083116.1 or YP_001083811.1 or YP_001086296.1 | -
UTP-glucose-1-phosphate uridylyltransferase (irreversible) | D-Glucose 1-phosphate + H+ + UTP → Diphosphate + UDPglucose | cytosol | 2.7.7.64, 2.7.7.9 | YP_001083159.1 | -
Gluconokinase | ATP + D-Gluconate → 6-Phospho-D-gluconate + ADP + H+ | cytosol | 2.7.1.12 | YP_001083543.1 | -
GTP cyclohydrolase II | GTP + 3 H2O → 2 5 Diamino 6 hydroxy 4 5 phosphoribosylamino pyrimidine + Formate + 2 H+ + Diphosphate | cytosol | - | YP_001086106.1 or YP_001086379.1 | -
Diaminohydroxyphosphoribosylaminopyrimidine deaminase | 2 5 Diamino 6 hydroxy 4 5 phosphoribosylamino pyrimidine + H2O + H+ → 5-Amino-6-(5'-phosphoribosylamino)uracil + Ammonium | cytosol | - | YP_001083298.1 | -
5-amino-6-(5-phosphoribosylamino)uracil reductase | 5-Amino-6-(5'-phosphoribosylamino)uracil + H+ + Nicotinamide adenine dinucleotide phosphate - reduced → 5-Amino-6-(5'-phosphoribitylamino)uracil + Nicotinamide adenine dinucleotide phosphate | cytosol | 1.1.1.193 | YP_001083298.1 | -
Pyrimidine phosphatase | 5-Amino-6-(5'-phosphoribitylamino)uracil + H2O → 4-(1-D-Ribitylamino)-5-aminouracil + Phosphate | cytosol | 3.1.3.-, 3.1.3.104 | YP_001083752.1 | -
Riboflavin synthase | 4-(1-D-Ribitylamino)-5-aminouracil + 3,4-dihydroxy-2-butanone 4-phosphate → 6,7-Dimethyl-8-(1-D-ribityl)lumazine + 2 H2O + Phosphate + H+ | cytosol | 2.5.1.78, 2.5.1.9 | YP_001086380.1 | -
Riboflavin synthase | 2 6,7-Dimethyl-8-(1-D-ribityl)lumazine + 2 H+ → 4-(1-D-Ribitylamino)-5-aminouracil + Riboflavin | cytosol | 2.5.1.9 | YP_001083300.2 | -
Hydroxypyruvate reductase (NADH) | H+ + Hydroxypyruvate + Nicotinamide adenine dinucleotide - reduced → (R)-Glycerate + Nicotinamide adenine dinucleotide | cytosol | 1.1.1.26, 1.1.1.29, 1.1.1.81 | YP_001085273.1 | -
Glycerate kinase | ATP + (R)-Glycerate → 3-Phospho-D-glycerate + ADP + H+ | cytosol | 2.7.1.31 | YP_001085660.1 | -
Phosphoglycerate dehydrogenase | 3-Phospho-D-glycerate + Nicotinamide adenine dinucleotide → 3-Phosphohydroxypyruvate + H+ + Nicotinamide adenine dinucleotide - reduced | cytosol | 1.1.1.95 | YP_001086151.1 | -
Phosphoglycerate mutase | D-Glycerate 2-phosphate ⇌ 3-Phospho-D-glycerate | cytosol | 5.4.2.1, 5.4.2.11, 5.4.2.12 | YP_001083307.1 | -
Hydroxypyruvate reductase (NADPH) | H+ + Hydroxypyruvate + Nicotinamide adenine dinucleotide phosphate - reduced → (R)-Glycerate + Nicotinamide adenine dinucleotide phosphate | cytosol | 1.1.1.79, 1.1.1.81 | YP_001085273.1 | -
IMP dehydrogenase | H2O + IMP + Nicotinamide adenine dinucleotide → H+ + Nicotinamide adenine dinucleotide - reduced + Xanthosine 5'-phosphate | cytosol | 1.1.1.205 | YP_001084964.1 or YP_001086312.1 | -
5'-nucleotidase (XMP) | H2O + Xanthosine 5'-phosphate → Phosphate + Xanthosine | cytosol | 3.1.3.5 | YP_001084796.1 or YP_001085453.1 | -
Purine-nucleoside phosphorylase (Xanthosine) | Phosphate + Xanthosine ⇌ Alpha-D-Ribose 1-phosphate + Xanthine | cytosol | 2.4.2.-, 2.4.2.1 | - | -
Xanthine phosphoribosyltransferase | 5-Phospho-alpha-D-ribose 1-diphosphate + Xanthine → Diphosphate + Xanthosine 5'-phosphate | cytosol | 2.4.2.22, 2.4.2.8 | YP_001085979.1 or YP_001086034.1 | -
Inositol 2-dehydrogenase | Myo-Inositol + Nicotinamide adenine dinucleotide → 2-Inosose + H+ + Nicotinamide adenine dinucleotide - reduced | cytosol | 1.1.1.18 | YP_001083150.1 | -
3-isopropylmalate dehydrogenase | 3-Carboxy-2-hydroxy-4-methylpentanoate + Nicotinamide adenine dinucleotide → 3-Carboxy-4-methyl-2-oxopentanoate + H+ + Nicotinamide adenine dinucleotide - reduced | cytosol | 1.1.1.85 | YP_001083477.2 | -
2-Oxo-4-methyl-3-carboxypentanoate decarboxylation | 3-Carboxy-4-methyl-2-oxopentanoate + H+ → 4-Methyl-2-oxopentanoate + CO2 | cytosol | 1.1.1.85 | none (spontaneous) | -
3-isopropylmalate dehydratase | 3-Carboxy-2-hydroxy-4-methylpentanoate ⇌ 2-Isopropylmaleate + H2O | cytosol | 4.2.1.33 | - | -
Nucleoside-triphosphatase (ATP) | ATP + H2O → ADP + H+ + Phosphate | cytosol | 3.6.1.15, 3.6.1.3, 3.6.1.5, 3.6.1.8, 3.6.3.1, 3.6.3.10, 3.6.3.11, 3.6.3.12, 3.6.3.14, 3.6.3.15, 3.6.3.16, 3.6.3.17, 3.6.3.18, 3.6.3.19, 3.6.3.2, 3.6.3.20, 3.6.3.21, 3.6.3.22, 3.6.3.23, 3.6.3.24, 3.6.3.25, 3.6.3.26, 3.6.3.27, 3.6.3.28, 3.6.3.29, 3.6.3.3, 3.6.3.30, 3.6.3.31, 3.6.3.32, 3.6.3.33, 3.6.3.34, 3.6.3.35, 3.6.3.36, 3.6.3.37, 3.6.3.38, 3.6.3.39, 3.6.3.4, 3.6.3.40, 3.6.3.41, 3.6.3.42, 3.6.3.43, 3.6.3.44, 3.6.3.46, 3.6.3.47, 3.6.3.48, 3.6.3.49, 3.6.3.5, 3.6.3.50, 3.6.3.51, 3.6.3.52, 3.6.3.53, 3.6.3.54, 3.6.3.6, 3.6.3.7, 3.6.3.8, 3.6.3.9, 3.6.4.1, 3.6.4.10, 3.6.4.11, 3.6.4.12, 3.6.4.13, 3.6.4.2, 3.6.4.3, 3.6.4.4, 3.6.4.5, 3.6.4.6, 3.6.4.7, 3.6.4.8, 3.6.4.9 | YP_001083586.1 or YP_001085530.1 | -
6-phosphogluconolactonase | 6-phospho-D-glucono-1,5-lactone + H2O → 6-Phospho-D-gluconate + H+ | cytosol | 3.1.1.31 | YP_001085081.1 | -
Phosphoglycolate phosphatase | 2-Phosphoglycolate + H2O → Glycolate + Phosphate | cytosol | 3.1.3.18 | YP_001083132.1 or YP_001083350.1 or YP_001083463.1 or YP_001083862.1 or YP_001084293.1 or YP_001084687.1 or YP_001086390.1 | -
Phosphoglucomutase | D-Glucose 1-phosphate ⇌ D-Glucose 6-phosphate | cytosol | 5.4.2.2, 5.4.2.5, 5.4.2.8 | YP_001083163.1 or YP_001083921.1 or YP_001084687.1 | -
Glucose 6 phosphate isomerase | D-Glucose 6-phosphate ⇌ Beta D glucose 6 phosphate | cytosol | 5.1.3.15, 5.3.1.9 | YP_001083161.1 | -
Glucose-6-phosphate phosphatase | D-Glucose 6-phosphate + H2O → D-Glucose + Phosphate | cytosol | 3.1.3.58, 3.1.3.9 | YP_001083752.1 | -
Phosphomannomutase | D-Mannose 1-phosphate ⇌ D-Mannose 6-phosphate | cytosol | 5.4.2.8 | YP_001083163.1 or YP_001083921.1 | -
Phosphoribosylpyrophosphate synthetase | ATP + Alpha-D-Ribose 5-phosphate ⇌ AMP + H+ + 5-Phospho-alpha-D-ribose 1-diphosphate | cytosol | 2.7.6.1 | YP_001083869.1 or YP_001084810.1 | -
ATP phosphoribosyltransferase | ATP + 5-Phospho-alpha-D-ribose 1-diphosphate + 6 H+ → Diphosphate + 1-(5-Phosphoribosyl)-ATP | cytosol | 2.4.2.17 | YP_001083732.1 or YP_001084210.1 | -
Phosphoribosyl-ATP pyrophosphatase | H2O + 1-(5-Phosphoribosyl)-ATP → 3 H+ + Diphosphate + 1-(5-Phosphoribosyl)-AMP | cytosol | 3.6.1.31 | YP_001083408.1 | -
Phosphoribosyl-AMP cyclohydrolase | H2O + 1-(5-Phosphoribosyl)-AMP → 1-(5-Phosphoribosyl)-5-[(5-phosphoribosylamino)methylideneamino]imidazole-4-carboxamide + 4 H+ | cytosol | 3.5.4.19 | YP_001083408.1 | -
1-(5-phosphoribosyl)-5-[(5-phosphoribosylamino)methylideneamino)imidazole-4-carboxamide isomerase | 1-(5-Phosphoribosyl)-5-[(5-phosphoribosylamino)methylideneamino]imidazole-4-carboxamide ⇌ 5-[(5-phospho-1-deoxyribulos-1-ylamino)methylideneamino]-1-(5-phosphoribosyl)imidazole-4-carboxamide | cytosol | 5.3.1.16 | YP_001086230.1 | -
Imidazole-glycerol-3-phosphate synthase | L-Glutamine + 5-[(5-phospho-1-deoxyribulos-1-ylamino)methylideneamino]-1-(5-phosphoribosyl)imidazole-4-carboxamide → 5-Amino-1-(5-Phospho-D-ribosyl)imidazole-4-carboxamide + D-erythro-1-(Imidazol-4-yl)glycerol 3-phosphate + L-Glutamate + H+ | cytosol | 2.4.2.-, 4.1.3.- | YP_001086227.1 or YP_001086237.1 | -
Imidazoleglycerol-phosphate dehydratase | D-erythro-1-(Imidazol-4-yl)glycerol 3-phosphate → H2O + 3-(Imidazol-4-yl)-2-oxopropyl phosphate | cytosol | 4.2.1.19 | YP_001086226.1 | -
Glutamine phosphoribosyldiphosphate amidotransferase | L-Glutamine + H2O + 5-Phospho-alpha-D-ribose 1-diphosphate → L-Glutamate + Diphosphate + 5-Phospho-beta-D-ribosylamine | cytosol | 2.4.2.14 | YP_001085276.1 | -
Ribose-5-phosphate isomerase | Alpha-D-Ribose 5-phosphate ⇌ D-Ribulose 5-phosphate | cytosol | 5.3.1.6 | YP_001084944.1 | -
3,4-Dihydroxy-2-butanone-4-phosphate synthase | D-Ribulose 5-phosphate → 3,4-dihydroxy-2-butanone 4-phosphate + Formate + H+ | cytosol | 4.1.99.12 | YP_001083863.1 or YP_001086379.1 | -
Ribulose 5-phosphate 3-epimerase | D-Ribulose 5-phosphate ⇌ D-Xylulose 5-phosphate | cytosol | 5.1.3.1 | YP_001083751.1 | -
Sulfate adenylyltransferase | ATP + H+ + Sulfate → Adenosine 5'-phosphosulfate + Diphosphate | cytosol | 2.7.7.4 | YP_001084034.1 and YP_001084035.1 | -
Sirohydrochlorin ferrochelatase | Fe2+ + Sirohydrochlorin → 2 H+ + Siroheme C42H36FeN4O16 | cytosol | 4.99.1.4 | YP_001085712.1 | -
Trehalose-phosphatase | H2O + Alpha,alpha'-Trehalose 6-phosphate → Phosphate + Trehalose | cytosol | 3.1.3.12 | YP_001083844.1 | -
N-Methylputrescine:oxygen oxidoreductase (deaminating) | N-Methylputrescine + O2 → 1-Methylpyrrolinium + Ammonium + Hydrogen peroxide | cytosol | 1.4.3.21, 1.4.3.6 | YP_001084883.1 | -
4-(2-Aminoethyl)-1,2-benzenediol:oxygen oxidoreductase(deaminating)(flavin-containing) | Dopamine + H2O + O2 → 3,4-Dihydroxyphenylacetaldehyde + Hydrogen peroxide + Ammonium | cytosol | 1.4.3.21, 1.4.3.4, 1.4.9.2, 1.4.99.4 | YP_001084883.1 | -
Histidine decarboxylase | H+ + L-Histidine → Histamine extracellular + CO2 | cytosol | 4.1.1.22, 4.1.1.28 | YP_001085400.1 | -
alcohol dehydrogenase [NAD(P)+] | beta-Citronellol; + Nicotinamide adenine dinucleotide ⇌ (R)-(+)-Citronellal + Nicotinamide adenine dinucleotide - reduced + H+ | cytosol | - | YP_001085432.1 | -
rxn07876 | (R)-(+)-Citronellal + Nicotinamide adenine dinucleotide + H2O → Citronellate; + Nicotinamide adenine dinucleotide - reduced + H+ | cytosol | - | YP_001085432.1 | -
Acyl-CoA dehydrogenase (butanoyl-CoA) | Crotonoyl-CoA + H+ + Nicotinamide adenine dinucleotide - reduced → Butanoyl-CoA + Nicotinamide adenine dinucleotide | cytosol | 1.3.1.44, 1.3.1.9, 1.3.99.2 | YP_001083454.1 or YP_001086010.1 | -
Acyl-CoA dehydrogenase (butanoyl-CoA) | Butanoyl-CoA + Flavin adenine dinucleotide oxidized → Crotonoyl-CoA + Flavin adenine dinucleotide reduced + 2 H+ | cytosol | 1.3.3.6, 1.3.8.1, 1.3.8.7, 1.3.99.-, 1.3.99.3 | YP_001083194.1 or YP_001084846.1 or YP_001086010.1 | -
Glycerol 3 phosphate dehydrogenase  NAD | Dihydroxyacetone phosphate + H+ + Nicotinamide adenine dinucleotide - reduced ⇌ Glycerol 3-phosphate + Nicotinamide adenine dinucleotide | cytosol | 1.1.1.8, 1.1.1.94 | YP_001085282.1 | -
Glycerol-3-phosphate dehydrogenase (NADP) | Glycerol 3-phosphate + Nicotinamide adenine dinucleotide phosphate ⇌ Dihydroxyacetone phosphate + H+ + Nicotinamide adenine dinucleotide phosphate - reduced | cytosol | 1.1.1.94 | YP_001085282.1 | -
Homoserine dehydrogenase  NADH   irreversible | L-Aspartate 4-semialdehyde + H+ + Nicotinamide adenine dinucleotide - reduced → L-Homoserine + Nicotinamide adenine dinucleotide | cytosol | 1.1.1.3 | YP_001083316.2 or YP_001084740.1 | -
Homoserine dehydrogenase (NADPH) | L-Homoserine + Nicotinamide adenine dinucleotide phosphate ⇌ L-Aspartate 4-semialdehyde + H+ + Nicotinamide adenine dinucleotide phosphate - reduced | cytosol | 1.1.1.3 | YP_001083316.2 or YP_001084740.1 | -
Homoserine kinase | ATP + L-Homoserine → ADP + H+ + O-Phospho-L-homoserine | cytosol | 2.7.1.39 | YP_001086236.1 | -
Threonine synthase | H2O + O-Phospho-L-homoserine → Phosphate + L-Threonine | cytosol | 4.2.3.1 | YP_001083315.2 | -
L-threonine deaminase | L-Threonine → 2-Oxobutanoate + Ammonium | cytosol | 4.3.1.19 | YP_001084945.1 or YP_001085415.1 or YP_001085805.1 | -

Subsystem: Biosynthesis of secondary metabolites